Increase of Th2 cells producing IL-4
Key event 1712, AOP-Wiki

Level of organisation: Cellular
Cell type: T-helper 2 cell
Organ: immune system
Upstream events: Induction of GATA3 expression
Downstream events: Increase of anti-DNA antibody from autoreactive B cell
Life stages: All life stages
Sex: Mixed

Part of:
- Binding to estrogen receptor (ER)-α in immune cells leading to exacerbation of systemic lupus erythematosus (SLE) (AOP 314, as key event)

How it works:
In naive CD4+ T cells, T cell expansion shifts toward a Th2 phenotype that produces Th2 cytokines such as IL-4, IL-5, IL-10, and IL-13, thereby increasing antibody production from autoantibody-producing B cells. Th2 cells produce IL-4, IL-5, IL-10, and IL-13, meanwhile Th1 cells produce IL-12, TNF-α, and IFN-γ. During Th2 polarization, IL-4 produced by Th2 cell. IL-12 plays a central role in promoting the differentiation of naive CD4+ T cells into mature Th1 effector cells. Secretion of IL-10 from Th2 has been suggested to downregulate the DC-derived IL-12 production and lead to a Th2 differentiation (Aste-Amezaga M. 1998). Th2 cells produce IL-4, which stimulates B-cells to proliferate, to switch immunoglobulin classes, and to differentiate into plasma and memory cells. The receptor for IL-4 is IL-4Rα, which expresses in B cells. IL-4 also plays an important role in the development of certain immune disorders, particularly allergies and some autoimmune diseases and especially when there is Th2 polarization. Th2 cells from GATA3 and STAT6 knockout animals showed reduction in IL-4 production (Zhu J. 2004, Pai SY. 2004).

How it is measured or detected:
The levels of IL-4 in the cell supernatants were determined by a sandwich enzyme-linked immunosorbent assay (ELISA), cytometric bead array (CBA) kits, or immunoblot analysis (Lee MH. 2003, Huimin Y. 2008, Lee J. 2010), and mRNA levels of IL-4 in the cells were assayed by reverse transcription–polymerase chain reaction (RT-PCR) (Lee MH. 2003, Lee J. 2010).

Taxonomic applicability:
Production of IL-4 from Th2 is common in humans, rodents, and other mammalian species.

References:
- Aste-Amezaga M, Ma X, Sartori A, Trinchieri G. Molecular mechanisms of the induction of IL-12 and its inhibition by IL-10. J Immunol. 1998. 15;160(12):5936-44.
- Zhu J, Min B, Paul WE, et al. Conditional deletion of Gata3 shows its essential function in T(H)1-T(H)2 responses. Nat Immunol. 2004;5(11):1157-65.
- Pai SY, Truitt ML, Ho IC. GATA-3 deficiency abrogates the development and maintenance of T helper type 2 cells. Proc Natl Acad Sci U S A. 2004 Feb 17;101(7):1993-8.
- Lee, MH, Chung, S. W., Kang, B. Y., Park, J., Lee, C. H., Hwang, S. Y. and Kim, T. S. (2003). Enhanced interleukin-4 production in CD4+ T cells and elevated immunoglobulin E levels in antigen-primed mice by bisphenol A and nonylphenol, endocrine disruptors: involvement of nuclear factor-AT and Ca2+. Immunology 109(1): 76-86.
- Huimin, Y., Masaya, T. and Kazuo, S. (2008). Exposure to Bisphenol A Prenatally or in Adulthood Promotes Th2 Cytokine Production Associated with Reduction of CD4+CD25+ Regulatory T Cells. Environmental Health Perspective 116(4): 514–519.
- Lee, J. and Lim K. T. (2010). Plant-originated glycoprotein (36kDa) suppresses interleukin-4 and -10 in bisphenol A-stimulated primary cultured mouse lymphocytes. Drug and Chemical Toxicology. 33(4): 421-429.
- Lambert KC, Curran EM, et al. Estrogen receptor alpha (ERalpha) deficiency in macrophages results in increased stimulation of CD4+ T cells while 17beta-estradiol acts through ERalpha to increase IL-4 and GATA-3 expression in CD4+ T cells independent of antigen presentation. J Immunol. 2005; 175(9): 5716-23.